Pathway figure: Pathway map of quantitative comparisons of metabolic proteins in RKO cell lines
Paper: Oncogenic KRAS and BRAF Drive Metabolic Reprogramming in Colorectal Cancer  . Josiah E. Hutton, et al. Mol Cell Proteomics. 2016 Sep;15(9):2924-2938. PMC5013308, Fig. 5
Possible Homo sapiens genes, matched automatically to the figure's text: HK1, PAICS, ATIC, ASL, GART, RPE, GPI, PPAT, DERA, TKT, PFKM, SHMT1, SHMT2, ALDOB, ALDOA, PSPH, FASN, GOT2, ACO1, IDH2, PGK1, PGK2, ACLY, DLST, DLD, ACO2, SUCLG2, ENO1, CS, PDHB, DLAT, MDH1, SLC2A1, SI, HK3, PGD, PFAS, PFKL, GAPDH, GLUD2, IDH3G, SDHB, FH

Caption: Pathway map of quantitative comparisons of metabolic proteins in RKO cell lines. Pairwise comparisons of metabolic PRM measurements of A, RKO Mut versus RKO WT and B, RKO Par versus RKO WT. Peptides with the lowest CV and largest normalized peak area were used for quantitative comparisons, and normalized peak area for all detected peptides are shown in supplemental Fig. S4. The legend for each pairwise comparison shows fold changes relative to the cell line listed first in each comparison. Proteins with a CV < 0.25, an ICC > 0.6, and a p < 0.05 and that are higher in the first cell line are shown in red (at least a twofold difference) or light red (between 1.2- and 1.9-fold difference). Proteins with a CV < 0.25, an ICC > 0.6, and a p < 0.05 and that are lower in the first cell line are shown in green (at least a 2-fold difference) or light green (between 1.2- and 1.9-fold difference). Proteins with a CV < 0.25, an ICC > 0.6, but a p > 0.05 or with a CV < 0.25 but an ICC < 0.6 are listed in gray (no difference). Proteins with a CV > 0.25 or with no detectable peak area are shown in white.
